Fatty acid biosynthesis in Escherichia coli O139:H28 (strain E24377A / ETEC)

Class: Lipid metabolism

Member: Acyl carrier protein, gene acpP (EcE24377A_1215), UniProt A7ZKJ7
  Location: Cytoplasm
  Function: Carrier of the growing fatty acid chain in fatty acid biosynthesis.
  Evidence for the pathway: by sequence model
Member: 3-hydroxydecanoyl-[acyl-carrier-protein] dehydratase, gene fabA (EcE24377A_1068), UniProt A7ZK57, EC 4.2.1.59, 5.3.3.14
  a (3R)-hydroxyacyl-[ACP] = a (2E)-enoyl-[ACP] + H2O [RHEA:13097]
  (3R)-hydroxydecanoyl-[ACP] = (2E)-decenoyl-[ACP] + H2O [RHEA:41860]
  (2E)-decenoyl-[ACP] = (3Z)-decenoyl-[ACP] [RHEA:23568]
  Location: Cytoplasm
  Evidence for the pathway: by sequence model
Member: Beta-ketoacyl-[acyl-carrier-protein] synthase III, gene fabH (EcE24377A_1212), UniProt A7ZKJ4, EC 2.3.1.180
  malonyl-[ACP] + acetyl-CoA + H(+) = 3-oxobutanoyl-[ACP] + CO2 + CoA [RHEA:12080]
  Location: Cytoplasm
  Function: Catalyzes the condensation reaction of fatty acid synthesis by the addition to an acyl acceptor of two carbons from malonyl-ACP. Catalyzes the first condensation reaction which initiates fatty acid synthesis and may therefore play a role in governing the total rate of fatty acid production. Possesses both acetoacetyl-ACP synthase and acetyl transacylase activities. Its substrate specificity determines the biosynthesis of branched-chain and/or straight-chain of fatty acids.
  Evidence for the pathway: by sequence model
